Biotin biosynthesis in Helicobacter pylori (strain HPAG1)

Class: Cofactor biosynthesis

Sub-pathway: biotin from 7,8-diaminononanoate
Step 2 of 2: Biotin synthase, gene bioB (HPAG1_1330), UniProt Q1CRM5, EC 2.8.1.6
  (4R,5S)-dethiobiotin + (sulfur carrier)-SH + 2 reduced [2Fe-2S]-[ferredoxin] + 2 S-adenosyl-L-methionine = (sulfur carrier)-H + biotin + 2 5'-deoxyadenosine + 2 L-methionine + 2 oxidized [2Fe-2S]-[ferredoxin] [RHEA:22060]
  Cofactors: [4Fe-4S] cluster, [2Fe-2S] cluster
  Function: Catalyzes the conversion of dethiobiotin (DTB) to biotin by the insertion of a sulfur atom into dethiobiotin via a radical-based mechanism.
  Evidence for the pathway: by sequence model
